MNXR163640: rhamnopyranosyl-N-acetylglucosaminyl-diphospho-decaprenol beta-1,4/1,5-galactofuranosyltransferase

Reaction: Rhamnosyl-N-acetyl-glucosaminyl-decaprenyl diphosphate + UDP-alpha-D-galactofuranose = Glycolipid 3 + UDP
Not balanced or not checked.
Compounds:
- Rhamnosyl-N-acetyl-glucosaminyl-decaprenyl diphosphate (MNXM1096723; keggG:G13119)
- UDP-alpha-D-galactofuranose (MNXM1096729; keggG:G13125)
- Glycolipid 3 (MNXM1096724; keggG:G13120)
- UDP (MNXM1102130; keggG:G10619)
EC numbers: 2.4.1.287 (rhamnopyranosyl-N-acetylglucosaminyl-diphospho-decaprenol beta-1,4/1,5-galactofuranosyltransferase)

The same reaction in each source database:
- KEGG R12078: UDP-alpha-D-galactofuranose + Rhamnosyl-N-acetyl-glucosaminyl-decaprenyl diphosphate <=> UDP + Glycolipid 3
